Organism: Arabidopsis thaliana
Source: AraCyc 15.0

Reaction steps:
1. selenate + ATP + 2 H+ => adenosine 5'-phosphoselenate + diphosphate (EC 2.7.7.4)
   enzyme: sulfate adenylyltransferase, encoded by APS3 (AT4G14680.1); evidence: computational
   enzyme: selenate adenylyltransferase, encoded by APS1 (AT3G22890.1); evidence: experimental, PMID 15941393, 9880353
2. adenosine 5'-phosphoselenate + 2 glutathione => selenite + AMP + glutathione disulfide + 3 H+ (EC 1.8.4.9)
   no enzyme is linked to this step in the database
3. selenite + 4 glutathione + 2 H+ => selenodiglutathione + glutathione disulfide + 3 H2O (spontaneous)
4. selenodiglutathione + NADPH + H+ => glutathioselenol + glutathione + NADP+ (EC 1.8.1)
   no enzyme is linked to this step in the database
5. glutathioselenol + NADPH + H+ => hydrogen selenide + glutathione + NADP+ (EC 1.8.1)
   no enzyme is linked to this step in the database

Genes (2): APS3, APS1

Pathway name: selenate reduction

Identifier: PWY-6932
Synonyms: selenium metabolism; selenium assimilation
Pathway class: Selenium Metabolism
Linked pathways: hydrogen selenide -> seleno-amino acid biosynthesis; adenosine 5'-phosphosulfate -> sulfate activation for sulfonation; hydrogen sulfide -> L-cysteine biosynthesis I
Evidence: author statement, experimental
References: PMID 5073745, 9653199, 15941393, 16307305, 9880353, 16661667, 328009

Summary:
General Background

Selenium is an essential micronutrient for animals and humans but has not yet been proven to be an essential micronutrient for land plants [PMID 11683552, 16307305]. There is evidence, however, of Chlamydomonas proteins that contains a selenocysteine residue suggesting that algal species might also require Se0 [PMID 17105189, 12110581]. The health requirement of Se0 for humans and animals can be met by crops and forage plants that contain selenocompounds. Helianthus annuus among the oilseed crops was shown to be a good source for this micronutrient [PMID 15012198]. Despite its importance as a micronutrient, higher concentrations of Se0 are toxic to humans, other animals, and plants largely because transporters and enzymes involved in sulfur and sulfo-compound metabolism can often erroneously substitute Se0 for sulfur and can misincorporate seleno-amino acids into proteins [PMID 21913064, 12753978, 16661781].

In general, plants take up both selenate and selenite from soil. A series of reduction steps converts selenate to selenide / hydrogen selenide and this is assimilated into the seleno-amino acids selenocysteine and selenomethionine [PMID 19309459].

About This Pathway

In many plant species the metabolism of selenium appears to mirror the metabolism of sulfur and often uses the same enzymes. Therefore, although this pathway has not been completely elucidated in plants, it has been built based on the comparable reductive sulfur assimilation pathway found in plants [PMID 16307305].

As in the sulfur reduction pathway, the ATP sulfurylase enzyme appears to catalyze the first step in selenium reduction. This claim is supported by the finding that overexpression of an Arabiopsis ATP sulfurylase promotes selenate reduction [PMID 9880353, 15941393].

The second step in the pathway is still being investigated. There is evidence for non-enzymatic conversion of adenosine 5'-phosphoselenate to selenite in vitro [PMID 328009], but selenite reductase activity has been observed in planta and has been measured in a number of selenium hyperaccumulators [PMID 15941393].

The latter part of the pathway is believed to differ from the parallel sulfur pathway. To date, there is no evidence that a sulfite reductase enzyme is needed to catalyze the transformation of selenite to hydrogen selenide in plants. Rather, evidence collected using pea chloroplasts suggests that this reaction can proceed non-enzymatically and uses both glutathione and NADPH as reducing agents. Expected intermediates are glutathioselenol and glutathioselenol.

Analyses of the overall reduction of selenate to organic selenium suggest that the first step of selenate reduction is rate-limiting [PMID 9701603]. 

This pathway is believed to occur in the choloroplast [PMID 12753978].
